Data on one enzyme class from the literature (BRENDA) (part 7 of 13)

kcat:
- increasing kcat with temperature (40-70°C) for all substrates tested; Pyrococcus horikoshii [de Souza Dantas 2008]
- kcat of mutant enzymes; Giardia intestinalis [Page 1999]
- kcat/KM for 5-phospho-alpha-D-ribose 1-diphosphate = 0.00093 mM(-1)*min(-1) at 40°C, 0.00069 mM(-1)*min(-1) at 50°C, 0.00357 mM(-1)*min(-1) at 60°C, 0.00496 mM(-1)*min(-1) at 70°C; Pyrococcus horikoshii [de Souza Dantas 2008]
- kcat/KM for guanine = 0.00262 mM(-1)*min(-1) at 50°C, 0.02631 mM(-1)*min(-1) at 70°C; Pyrococcus horikoshii [de Souza Dantas 2008]
- kcat/KM for hypoxanthine = 0.00579 mM(-1)*min(-1) at 40°C, 0.00708 mM(-1)*min(-1) at 50°C, 0.01719 mM(-1)*min(-1) at 60°C, 0.03107 mM(-1)*min(-1) at 70°C; Pyrococcus horikoshii [de Souza Dantas 2008]
- kcat/KM for hypoxanthine similar to kcat/KM for guanine, kcat/KM for xanthine approximately 20 times lower; Pyrococcus horikoshii [de Souza Dantas 2008]
- kcat/KM for xanthine = 0.00040 mM(-1)*min(-1) at 50°C, 0.00139 mM(-1)*min(-1) at 70°C; Pyrococcus horikoshii [de Souza Dantas 2008]
- kinetics; Homo sapiens [Xu 1997]
- wild-type and diverse mutant enzymes, overview; Trypanosoma cruzi [Medrano 2003]
- wild-type and mutants: kcat for substrates hypoxanthine, guanine, xanthine, IMP, GMP, XMP, diphosphate, 5-phosphoribosyl 1-diphosphate; Tritrichomonas suis [Munagala 1998b]
- 0.001 s-1 for inosine monophosphate (loop II-deletion mutant); Trypanosoma cruzi [Lee 2001]
- 0.002 s-1 for diphosphate (loop II-deletion mutant); Trypanosoma cruzi [Lee 2001]
- 0.0024 s-1 for guanine (pH 7.4, 25°C); Caldanaerobacter subterraneus subsp. tengcongensis [Chen 2003]
- 0.0027 s-1 for guanine (pH 7.4, 50°C); Caldanaerobacter subterraneus subsp. tengcongensis [Chen 2003]
- 0.0033 s-1 for guanine (pH 7.4, 37°C); Caldanaerobacter subterraneus subsp. tengcongensis [Chen 2003]
- 0.0036 s-1 for IMP (unactivated enzyme, at pH 7.4 and 23°C); Plasmodium falciparum [Roy 2015a]
- 0.0042 s-1 for IMP (IMP-activated enzyme, at pH 7.4 and 23°C); Plasmodium falciparum [Roy 2015a]
- 0.013 s-1 for guanine (purified recombinant chimeric enzyme DS1); Homo sapiens, Plasmodium falciparum [Sujay Subbayya 2000]
- 0.0139 s-1 for 5-phospho-alpha-D-ribose 1-diphosphate (pH 7.4, 25°C, recombinant enzyme, with guanine); Mycobacterium tuberculosis [Biazus 2009]
- 0.038 s-1 for IMP (wild-type enzyme); Homo sapiens [Canyuk 2008]
- 0.039 s-1 for guanine (loop II-deletion mutant); Trypanosoma cruzi [Lee 2001]
- 0.04 s-1 for 5-phospho-alpha-D-ribose 1-diphosphate (unactivated enzyme, with guanine as cosubstrate, in 10 mM potassium phosphate, at pH 7.4 and 23°C); Plasmodium falciparum [Roy 2015b]
- 0.041 s-1 for diphosphate (wild-type enzyme); Homo sapiens [Canyuk 2008]
- 0.05 s-1 for 5-phospho-alpha-D-ribose 1-diphosphate (loop II-deletion mutant); Trypanosoma cruzi [Lee 2001]
- 0.06 s-1 for guanine (unactivated enzyme, in 10 mM potassium phosphate, at pH 7.4 and 23°C); Plasmodium falciparum [Roy 2015b]
- 0.06 s-1 for hypoxanthine (loop II-deletion mutant); Trypanosoma cruzi [Lee 2001]
- 0.062 s-1 for xanthine (purified recombinant chimeric enzyme DS1); Homo sapiens, Plasmodium falciparum [Sujay Subbayya 2000]
- 0.07 s-1 for IMP (pH 7.5, 37°C, recombinant mutant L67M); Trypanosoma cruzi [Butterworth 2004]
- 0.07 s-1 for xanthine (pH 7.4, 22°C, recombinant mutant F36L); Homo sapiens [Raman 2004]
- 0.073 s-1 for hypoxanthine (purified recombinant chimeric enzyme DS1); Homo sapiens, Plasmodium falciparum [Sujay Subbayya 2000]
- 0.08 s-1 for xanthine (pH 7.4, 28°C, recombinant chimeric mutant enzyme); Homo sapiens, Plasmodium falciparum [Gayathri 2008]
- 0.09 s-1 for GMP (pH 7.5, 37°C, recombinant enzyme); Trypanosoma cruzi [Wenck 2004]
- 0.1 s-1 for 5-phospho-alpha-D-ribose 1-diphosphate (pH 7.4, 37°C, recombinant IMP-activated mutant W181F); Plasmodium falciparum [Roy 2016]
- 0.1 s-1 for 5-phospho-alpha-D-ribose 1-diphosphate (pH 7.4, 37°C, recombinant nonactivated mutant W181Y); Plasmodium falciparum [Roy 2016]
- 0.1 s-1 for 5-phospho-alpha-D-ribose 1-diphosphate (unactivated enzyme, with guanine as cosubstrate, in 100 mM Tris-HCl, at pH 7.4 and 23°C); Plasmodium falciparum [Roy 2015b]
- 0.1 s-1 for 5-phospho-alpha-D-ribose 1-diphosphate (unactivated enzyme, with hypoxanthine as cosubstrate, in 10 mM potassium phosphate, at pH 7.4 and 23°C); Plasmodium falciparum [Roy 2015b]
- 0.1 s-1 for diphosphate (pH 7.5, 37°C, recombinant enzyme, with GMP); Trypanosoma cruzi [Wenck 2004]
- 0.1 s-1 for guanine (unactivated enzyme, in 100 mM Tris-HCl, at pH 7.4 and 23°C); Plasmodium falciparum [Roy 2015b]
- 0.1 s-1 for hypoxanthine (unactivated enzyme, in 10 mM potassium phosphate, at pH 7.4 and 23°C); Plasmodium falciparum [Roy 2015b]
- 0.12 s-1 for diphosphate (pH 7.5, 37°C, recombinant mutant L67M); Trypanosoma cruzi [Butterworth 2004]
- 0.14 s-1 for guanine (pH 7.4, 25°C, recombinant enzyme, with 5-phospho-alpha-D-ribose 1-diphosphate); Mycobacterium tuberculosis [Biazus 2009]
- 0.18 s-1 for IMP (mutant E196D); Homo sapiens [Canyuk 2008]
- 0.19 s-1 for IMP (pH 7.5, 37°C, recombinant mutant G69S); Trypanosoma cruzi [Butterworth 2004]
- 0.193 s-1 for guanine (at pH 7.5 and 25°C); Mycobacterium tuberculosis [Patta 2015]
- 0.2 s-1 for 5-phospho-alpha-D-ribose 1-diphosphate (activated enzyme, with hypoxanthine as cosubstrate, in 100 mM Tris-HCl, at pH 7.4 and 23°C); Plasmodium falciparum [Roy 2015b]
- 0.2 s-1 for 5-phospho-alpha-D-ribose 1-diphosphate (pH 7.4, 37°C, recombinant nonactivated mutant W181F); Plasmodium falciparum [Roy 2016]
- 0.2 s-1 for 5-phospho-alpha-D-ribose 1-diphosphate (pH 7.4, 37°C, recombinant nonactivated wild-type enzyme); Plasmodium falciparum [Roy 2016]
- 0.2 s-1 for 5-phospho-alpha-D-ribose 1-diphosphate (unactivated enzyme, at pH 7.4 and 23°C); Plasmodium falciparum [Roy 2015a]
- 0.2 s-1 for 5-phospho-alpha-D-ribose 1-diphosphate (unactivated enzyme, with hypoxanthine as cosubstrate, in 100 mM Tris-HCl, at pH 7.4 and 23°C); Plasmodium falciparum [Roy 2015b]
- 0.2 s-1 for 5-phospho-alpha-D-ribose 1-diphosphate (unactivated enzyme, with xanthine as cosubstrate, in 10 mM potassium phosphate, at pH 7.4 and 23°C); Plasmodium falciparum [Roy 2015b]
- 0.2 s-1 for 5-phospho-alpha-D-ribose 1-diphosphate (unactivated enzyme, with xanthine as cosubstrate, in 100 mM Tris-HCl, at pH 7.4 and 23°C); Plasmodium falciparum [Roy 2015b]
- 0.2 s-1 for hypoxanthine (unactivated enzyme, in 100 mM Tris-HCl, at pH 7.4 and 23°C); Plasmodium falciparum [Roy 2015b]
- 0.2 s-1 for xanthine (unactivated enzyme, at pH 7.4 and 23°C); Plasmodium falciparum [Roy 2015a]
- 0.2 s-1 for xanthine (unactivated enzyme, in 100 mM Tris-HCl, at pH 7.4 and 23°C); Plasmodium falciparum [Roy 2015b]
- 0.21 s-1 for guanine (+/-0.01, 50°C); Pyrococcus horikoshii [de Souza Dantas 2008]
- 0.23 s-1 for IMP (mutant E196A); Homo sapiens [Canyuk 2008]
- 0.23-0.3 s-1 for inosine monophosphate (recombinant enzyme, reverse reaction); Homo sapiens [Xu 1997]
- 0.3 s-1 for 5-phospho-alpha-D-ribose 1-diphosphate (activated enzyme, with hypoxanthine as cosubstrate, in 10 mM potassium phosphate, at pH 7.4 and 23°C); Plasmodium falciparum [Roy 2015b]
- 0.3 s-1 for guanine (activated enzyme, in 100 mM Tris-HCl, at pH 7.4 and 23°C); Plasmodium falciparum [Roy 2015b]
- 0.3 s-1 for hypoxanthine (activated enzyme, in 10 mM potassium phosphate, at pH 7.4 and 23°C); Plasmodium falciparum [Roy 2015b]
- 0.3 s-1 for hypoxanthine (activated enzyme, in 100 mM Tris-HCl, at pH 7.4 and 23°C); Plasmodium falciparum [Roy 2015b]
- 0.3 s-1 for hypoxanthine (pH 7.5, 37°C, recombinant mutant L67M); Trypanosoma cruzi [Butterworth 2004]
- 0.3 s-1 for xanthine (unactivated enzyme, in 10 mM potassium phosphate, at pH 7.4 and 23°C); Plasmodium falciparum [Roy 2015b]
- 0.31 s-1 for diphosphate (pH 7.5, 37°C, recombinant mutant G69S); Trypanosoma cruzi [Butterworth 2004]
- 0.32 s-1 for 5-phospho-alpha-D-ribose 1-diphosphate (pH 7.4, 37°C, recombinant nonactivated mutant W181S); Plasmodium falciparum [Roy 2016]
- 0.33 s-1 for diphosphate (mutant E196D); Homo sapiens [Canyuk 2008]
- 0.33 s-1 for hypoxanthine (at pH 7.4, temperature not specified in the publication); Plasmodium falciparum [Zhang 2023]
- 0.37 s-1 for guanine (pH 7.4, 28°C, recombinant chimeric mutant enzyme); Homo sapiens, Plasmodium falciparum [Gayathri 2008]
- 0.38 s-1 for hypoxanthine (+/-0.01, 40°C); Pyrococcus horikoshii [de Souza Dantas 2008]
- 0.4 s-1 for 5-phospho-alpha-D-ribose 1-diphosphate (activated enzyme, with guanine as cosubstrate, in 10 mM potassium phosphate, at pH 7.4 and 23°C); Plasmodium falciparum [Roy 2015b]
- 0.4 s-1 for 5-phospho-alpha-D-ribose 1-diphosphate (activated enzyme, with guanine as cosubstrate, in 100 mM Tris-HCl, at pH 7.4 and 23°C); Plasmodium falciparum [Roy 2015b]
- 0.4 s-1 for 6-Mercaptopurine (at pH 7.4, temperature not specified in the publication); Plasmodium falciparum [Zhang 2023]
- 0.4 s-1 for 6-Thioxanthine (at pH 7.4, temperature not specified in the publication); Plasmodium falciparum [Zhang 2023]
- 0.4 s-1 for guanine (activated enzyme, in 10 mM potassium phosphate, at pH 7.4 and 23°C); Plasmodium falciparum [Roy 2015b]
- 0.46 s-1 for IMP (pH 7.5, 37°C, recombinant enzyme); Trypanosoma cruzi [Wenck 2004]
- 0.47 s-1 for diphosphate (pH 7.5, 37°C, recombinant enzyme, with IMP); Trypanosoma cruzi [Wenck 2004]
- 0.47 s-1 for hypoxanthine (pH 7.4, 28°C, recombinant chimeric mutant enzyme); Homo sapiens, Plasmodium falciparum [Gayathri 2008]
- 0.47 s-1 for IMP (pH 7.5, 37°C, recombinant wild-type enzyme); Trypanosoma cruzi [Butterworth 2004]
- 0.472 s-1 for inosine monophosphate (wild-type enzyme); Trypanosoma cruzi [Lee 2001]
- 0.477 s-1 for diphosphate (wild-type enzyme); Trypanosoma cruzi [Lee 2001]
- 0.48 s-1 for 5-phospho-alpha-D-ribose 1-diphosphate (+/-0.02, 50°C); Pyrococcus horikoshii [de Souza Dantas 2008]
- 0.48 s-1 for diphosphate (pH 7.5, 37°C, recombinant wild-type enzyme); Trypanosoma cruzi [Butterworth 2004]
- 0.5 s-1 for 5-phospho-alpha-D-ribose 1-diphosphate (pH 7.4, 37°C, recombinant IMP-activated mutant W181Y); Plasmodium falciparum [Roy 2016]
- 0.51 s-1 for IMP (mutant E196Q); Homo sapiens [Canyuk 2008]
- 0.6 s-1 for allopurinol (at pH 7.4, temperature not specified in the publication); Plasmodium falciparum [Zhang 2023]
- 0.66 s-1 for 5-phospho-alpha-D-ribose 1-diphosphate (+/-0.03, 40°C); Pyrococcus horikoshii [de Souza Dantas 2008]
- 0.66 s-1 for guanine (at pH 7.4, temperature not specified in the publication); Plasmodium falciparum [Zhang 2023]
- 0.67 s-1 for 5-phospho-alpha-D-ribose 1-diphosphate (pH 7.4, 37°C, recombinant IMP-activated mutant W181S); Plasmodium falciparum [Roy 2016]
- 0.68 s-1 for xanthine (+/-0.04, 50°C); Pyrococcus horikoshii [de Souza Dantas 2008]
- 0.8 s-1 for xanthine (activated enzyme, in 10 mM potassium phosphate, at pH 7.4 and 23°C); Plasmodium falciparum [Roy 2015b]
- 0.83 s-1 for hypoxanthine (+/-0.04, 50°C); Pyrococcus horikoshii [de Souza Dantas 2008]
- 0.89 s-1 for hypoxanthine (at pH 7.5 and 25°C); Mycobacterium tuberculosis [Patta 2015]
- 0.9 s-1 for 6-thioguanine (at pH 7.4, temperature not specified in the publication); Plasmodium falciparum [Zhang 2023]
- 0.9 s-1 for hypoxanthine (pH 7.4, 25°C, recombinant enzyme, with 5-phospho-alpha-D-ribose 1-diphosphate); Mycobacterium tuberculosis [Biazus 2009]
- 0.94 s-1 for hypoxanthine (pH 7.4, 22°C, recombinant mutant L44F); Plasmodium falciparum [Raman 2004]
- 0.97 s-1 for 5-phospho-alpha-D-ribose 1-diphosphate (pH 7.4, 25°C, recombinant enzyme, with hypoxanthine); Mycobacterium tuberculosis [Biazus 2009]
- 1 s-1 for 5-phospho-alpha-D-ribose 1-diphosphate (activated enzyme, with xanthine as cosubstrate, in 10 mM potassium phosphate, at pH 7.4 and 23°C); Plasmodium falciparum [Roy 2015b]
- 1 s-1 for xanthine (activated enzyme, in 100 mM Tris-HCl, at pH 7.4 and 23°C); Plasmodium falciparum [Roy 2015b]
- 1.1 s-1 for guanine (pH 7.4, 22°C, recombinant mutant L44F); Plasmodium falciparum [Raman 2004]
- 1.13 s-1 for hypoxanthine (pH 7.4, 22°C, recombinant wild-type enzyme); Plasmodium falciparum [Raman 2004]
- 1.13 s-1 for hypoxanthine (pH 7.4, 28°C, wild-type enzyme); Homo sapiens [Gayathri 2008]
- 1.2 s-1 for 6-chloroguanine (at pH 7.4, temperature not specified in the publication); Plasmodium falciparum [Zhang 2023]
- 1.2 s-1 for guanine (pH 7.4, 22°C, recombinant wild-type enzyme); Plasmodium falciparum [Raman 2004]
- 1.2 s-1 for guanine (pH 7.4, 28°C, wild-type enzyme); Homo sapiens [Gayathri 2008]
- 1.2 s-1 for xanthine (pH 7.4, 22°C, recombinant mutant L44F); Plasmodium falciparum [Raman 2004]
- 1.38 s-1 for hypoxanthine (+/-0.03, 60°C); Pyrococcus horikoshii [de Souza Dantas 2008]
- 1.43 s-1 for guanine (+/-0.02, 70°C); Pyrococcus horikoshii [de Souza Dantas 2008]
- 1.6 s-1 for 5-phospho-alpha-D-ribose 1-diphosphate (IMP-activated enzyme, at pH 7.4 and 23°C); Plasmodium falciparum [Roy 2015a]
- 1.6 s-1 for 5-phospho-alpha-D-ribose 1-diphosphate (activated enzyme, with xanthine as cosubstrate, in 100 mM Tris-HCl, at pH 7.4 and 23°C); Plasmodium falciparum [Roy 2015b]
- 1.6 s-1 for 5-phospho-alpha-D-ribose 1-diphosphate (pH 7.4, 37°C, recombinant IMP-activated wild-type enzyme); Plasmodium falciparum [Roy 2016]
- 1.6 s-1 for xanthine (IMP-activated enzyme, at pH 7.4 and 23°C); Plasmodium falciparum [Roy 2015a]
- 1.68 s-1 for 5-phospho-alpha-D-ribose 1-diphosphate (+/-0.06, 60°C); Pyrococcus horikoshii [de Souza Dantas 2008]
- 10.5 s-1 for guanine (wild-type enzyme); Homo sapiens [Sujay Subbayya 2000]
- 10.9 s-1 for 5-phospho-alpha-D-ribose 1-diphosphate (mutant E196Q); Homo sapiens [Canyuk 2008]
- 12.1 s-1 for guanine (wild-type enzyme); Leishmania donovani [Shih 1998]
- 13.7 s-1 for hypoxanthine (mutant E196Q); Homo sapiens [Canyuk 2008]
- 13.8 s-1 for hypoxanthine (mutant E196D); Homo sapiens [Canyuk 2008]
- 14.2 s-1 for 5-phospho-alpha-D-ribose 1-diphosphate (mutant E196D); Homo sapiens [Canyuk 2008]
- 15.8 s-1 for guanine (mutant enzyme); Leishmania donovani [Shih 1998]
- 15.9 s-1 for hypoxanthine (pH 7.4, 50°C); Caldanaerobacter subterraneus subsp. tengcongensis [Chen 2003]
- 17.1 s-1 for hypoxanthine (recombinant wild-type enzyme, pH 7.4, 25°C); Trypanosoma brucei brucei [Teran 2016]
- 18 s-1 for guanine (pH 7.4, 22°C, recombinant mutant F36L); Homo sapiens [Raman 2004]
- 2 s-1 for guanine (recombinant enzyme, pH 8.0, 70°C); Thermus thermophilus [Fateev 2018]
- 2.2 s-1 for xanthine (+/-0.08, 70°C); Pyrococcus horikoshii [de Souza Dantas 2008]
- 2.4 s-1 for hypoxanthine (native enzyme); Schistosoma mansoni [Yuan 1990]
- 2.5 s-1 for 5-phospho-alpha-D-ribose 1-diphosphate (wild-type enzyme); Homo sapiens [Canyuk 2008]
- 2.6 s-1 for hypoxanthine (recombinant enzyme); Schistosoma mansoni [Yuan 1990]
- 2.6 s-1 for hypoxanthine (wild-type enzyme); Homo sapiens [Canyuk 2008]
- 2.8 s-1 for 5-phospho-alpha-D-ribose 1-diphosphate (mutant E196R); Homo sapiens [Canyuk 2008]
- 2.9 s-1 for xanthine (pH 7.4, 22°C, recombinant wild-type enzyme); Plasmodium falciparum [Raman 2004]
- 2.9 s-1 for xanthine (pH 7.4, 28°C, wild-type enzyme); Homo sapiens [Gayathri 2008]
- 20 s-1 for 5-phospho-alpha-D-ribose 1-diphosphate (pH 7.5, 37°C, recombinant mutant G69S); Trypanosoma cruzi [Butterworth 2004]
- 20 s-1 for guanine (pH 7.9, 25°C); Thermus thermophilus [Kanagawa 2010]
- 20.3 s-1 for 5-phospho-alpha-D-ribose 1-diphosphate (mutant E196A); Homo sapiens [Canyuk 2008]
- 20.3 s-1 for hypoxanthine (mutant E196A); Homo sapiens [Canyuk 2008]
- 22 s-1 for hypoxanthine (pH 7.5, 37°C, recombinant mutant G69S); Trypanosoma cruzi [Butterworth 2004]
- 22.1 s-1 for guanine (pH 7.5, 37°C, recombinant mutant G69S); Trypanosoma cruzi [Butterworth 2004]
- 22.9 s-1 for hypoxanthine (pH 7.5, 37°C, recombinant enzyme); Trypanosoma cruzi [Wenck 2004]
- 22.9 s-1 for hypoxanthine (pH 7.5, 37°C, recombinant wild-type enzyme); Trypanosoma cruzi [Butterworth 2004]
- 22.9 s-1 for hypoxanthine (wild-type enzyme); Trypanosoma cruzi [Lee 2001]
- 23.2 s-1 for 5-phospho-alpha-D-ribose 1-diphosphate (pH 7.5, 37°C, recombinant enzyme, with hypoxanthine); Trypanosoma cruzi [Wenck 2004]
- 23.2 s-1 for 5-phospho-alpha-D-ribose 1-diphosphate (pH 7.5, 37°C, recombinant wild-type enzyme); Trypanosoma cruzi [Butterworth 2004]
- 23.2 s-1 for 5-phospho-alpha-D-ribose 1-diphosphate (wild-type enzyme); Trypanosoma cruzi [Lee 2001]
- 23.8 s-1 for guanine (recombinant wild-type enzyme, pH 7.4, 25°C); Trypanosoma brucei brucei [Teran 2016]
- 25.5 s-1 for guanine (pH 7.4, 22°C, recombinant wild-type enzyme); Homo sapiens [Raman 2004]
- 25.5 s-1 for guanine (pH 7.4, 28°C, wild-type enzyme); Plasmodium falciparum [Gayathri 2008]
- 3.05 s-1 for 5-phospho-alpha-D-ribose 1-diphosphate (+/-0.07, 70°C); Pyrococcus horikoshii [de Souza Dantas 2008]
- 3.1 s-1 for hypoxanthine (pH 7.4, 22°C, recombinant mutant F36G); Homo sapiens [Raman 2004]
- 3.16 s-1 for hypoxanthine (+/-0.08, 70°C); Pyrococcus horikoshii [de Souza Dantas 2008]
- 3.3 s-1 for xanthine (at pH 7.4, temperature not specified in the publication); Plasmodium falciparum [Zhang 2023]
- 3.4 s-1 for guanine (pH 7.4, 22°C, recombinant mutant F36G); Homo sapiens [Raman 2004]
- 3.4 s-1 for hypoxanthine (pH 7.4, 22°C, recombinant mutant F36K); Homo sapiens [Raman 2004]
- 3.8 s-1 for hypoxanthine (mutant E196R); Homo sapiens [Canyuk 2008]
- 32.2 s-1 for 5-phospho-alpha-D-ribose 1-diphosphate (pH 7.5, 37°C, recombinant enzyme, with guanine); Trypanosoma cruzi [Wenck 2004]
- 32.9 s-1 for guanine (pH 7.5, 37°C, recombinant enzyme); Trypanosoma cruzi [Wenck 2004]
- 32.9 s-1 for guanine (pH 7.5, 37°C, recombinant wild-type enzyme); Trypanosoma cruzi [Butterworth 2004]
- 32.9 s-1 for guanine (wild-type enzyme); Trypanosoma cruzi [Lee 2001]
- 36.3 s-1 for 5-phospho-alpha-D-ribose 1-diphosphate (wild-type enzyme); Leishmania donovani [Jardim 1997]
- 4.12 s-1 for hypoxanthine (pH 7.4, 25°C); Caldanaerobacter subterraneus subsp. tengcongensis [Chen 2003]
- 4.26 s-1 for 5-phospho-alpha-D-ribose 1-diphosphate (pH 7.4, 12 mM MgCl2); Caldanaerobacter subterraneus subsp. tengcongensis [Chen 2005]
- 4.3 s-1 for guanine (native enzyme); Schistosoma mansoni [Yuan 1990]
- 4.7 s-1 for 5-phospho-alpha-D-ribose 1-diphosphate (pH 7.5, 37°C, recombinant mutant L67M); Trypanosoma cruzi [Butterworth 2004]
- 4.9 s-1 for 8-Azaguanine (at pH 7.4, temperature not specified in the publication); Plasmodium falciparum [Zhang 2023]
- 41.3 s-1 for guanine (wild-type enzyme); Leishmania donovani [Jardim 1997]
- 5 s-1 for guanine (recombinant enzyme); Schistosoma mansoni [Yuan 1990]
- 5.4 s-1 for hypoxanthine (pH 7.4, 22°C, recombinant mutant F36L); Homo sapiens [Raman 2004]
- 5.7 s-1 for guanine (wild-type enzyme); Giardia intestinalis [Page 1999]
- 5.7 s-1 for hypoxanthine (wild-type enzyme); Leishmania donovani, Homo sapiens [Shih 1998, Sujay Subbayya 2000]
- 5.8 s-1 for GMP (wild-type enzyme, reverse reaction); Giardia intestinalis [Page 1999]
- 6 s-1 for 5-phospho-alpha-D-ribose 1-diphosphate (recombinant enzyme, pH 8.0, 70°C); Thermus thermophilus [Fateev 2018]
- 6.2 s-1 for hypoxanthine (mutant enzyme); Leishmania donovani [Shih 1998]
- 6.3 s-1 for guanine (pH 7.4, 22°C, recombinant mutant F36K); Homo sapiens [Raman 2004]
- 6.71 s-1 for hypoxanthine (mutant T47K); Tritrichomonas suis [Munagala 1998a]
- 7.1 s-1 for hypoxanthine (pH 7.4, 22°C, recombinant wild-type enzyme); Homo sapiens [Raman 2004]
- 7.1 s-1 for hypoxanthine (pH 7.4, 28°C, wild-type enzyme); Plasmodium falciparum [Gayathri 2008]
- 7.97 s-1 for hypoxanthine (pH 7.4, 37°C); Caldanaerobacter subterraneus subsp. tengcongensis [Chen 2003]
- 74.8 s-1 for 5-phospho-alpha-D-ribose 1-diphosphate (wild-type enzyme, forward reaction); Giardia intestinalis [Page 1999]
- 76.7 s-1 for guanine (wild-type, forward reaction); Giardia intestinalis [Page 1999]
- 77 s-1 for inosine monophosphate (wild-type enzyme); Leishmania donovani [Jardim 1997]
- 8.5-9.3 s-1 for hypoxanthine (recombinant enzyme); Homo sapiens [Xu 1997]
- 8.54 s-1 for hypoxanthine (wild-type enzyme); Leishmania donovani [Jardim 1997]
- 9 s-1 for hypoxanthine (recombinant enzyme, pH 8.0, 70°C); Thermus thermophilus [Fateev 2018]
- 9.1 s-1 for hypoxanthine (pH 7.9, 25°C); Thermus thermophilus [Kanagawa 2010]
- 9.6 s-1 for 8-Azahypoxanthine (at pH 7.4, temperature not specified in the publication); Plasmodium falciparum [Zhang 2023]
- 90 s-1 for diphosphate (wild-type enzyme); Leishmania donovani [Jardim 1997]

kcat/KM:
- 0.0003 mM-1 s-1 for diphosphate (mutant E196D); Homo sapiens [Canyuk 2008]
- 0.002 mM-1 s-1 for diphosphate (wild-type enzyme); Homo sapiens [Canyuk 2008]
- 0.0024 mM-1 s-1 for IMP (mutant E196D); Homo sapiens [Canyuk 2008]
- 0.004 mM-1 s-1 for 5-phospho-alpha-D-ribose 1-diphosphate (mutant E196R); Homo sapiens [Canyuk 2008]
- 0.0049 mM-1 s-1 for hypoxanthine (pH 7.4, 25°C); Escherichia coli [Eng 2016]
- 0.016 mM-1 s-1 for IMP (wild-type enzyme); Homo sapiens [Canyuk 2008]
- 0.02 mM-1 s-1 for 5-phospho-alpha-D-ribose 1-diphosphate (mutant E196A); Homo sapiens [Canyuk 2008]
- 0.027 mM-1 s-1 for 6-fluoro-3-hydroxy-2-pyrazinecarboxamide (at pH 7.4 and 37°C); Homo sapiens [Naesens 2013]
- 0.034 mM-1 s-1 for IMP (mutant E196Q); Homo sapiens [Canyuk 2008]
- 0.036 mM-1 s-1 for 5-phospho-alpha-D-ribose 1-diphosphate (pH 7.4, 37°C, recombinant nonactivated mutant W181Y); Plasmodium falciparum [Roy 2016]
- 0.05 mM-1 s-1 for 5-phospho-alpha-D-ribose 1-diphosphate (mutant E196Q); Homo sapiens [Canyuk 2008]
- 0.055 mM-1 s-1 for 5-phospho-alpha-D-ribose 1-diphosphate (pH 7.4, 37°C, recombinant nonactivated mutant W181F); Plasmodium falciparum [Roy 2016]
- 0.08 mM-1 s-1 for 5-phospho-alpha-D-ribose 1-diphosphate (mutant E196D); Homo sapiens [Canyuk 2008]
- 0.1 mM-1 s-1 for 5-phospho-alpha-D-ribose 1-diphosphate (wild-type enzyme); Homo sapiens [Canyuk 2008]
- 0.14 mM-1 s-1 for 3-hydroxy-2-pyrazinecarboxamide (at pH 7.4 and 37°C); Homo sapiens [Naesens 2013]
- 0.14 mM-1 s-1 for 5-phospho-alpha-D-ribose 1-diphosphate (pH 7.4, 37°C, recombinant nonactivated mutant W181S); Plasmodium falciparum [Roy 2016]
- 0.18 mM-1 s-1 for 5-phospho-alpha-D-ribose 1-diphosphate (unactivated enzyme, at pH 7.4 and 23°C); Plasmodium falciparum [Roy 2015a]
- 0.185 mM-1 s-1 for 5-phospho-alpha-D-ribose 1-diphosphate (pH 7.4, 37°C, recombinant nonactivated wild-type enzyme); Plasmodium falciparum [Roy 2016]
- 0.29 mM-1 s-1 for 5-phospho-alpha-D-ribose 1-diphosphate (with guanine as cosubstrate, at pH 7.5 and 25°C); Mycobacterium tuberculosis [Patta 2015]
- 0.43 mM-1 s-1 for 5-phospho-alpha-D-ribose 1-diphosphate (pH 7.4, 37°C, recombinant IMP-activated mutant W181F); Plasmodium falciparum [Roy 2016]
- 0.6 mM-1 s-1 for IMP (IMP-activated enzyme, at pH 7.4 and 23°C); Plasmodium falciparum [Roy 2015a]
- 0.63 mM-1 s-1 for 5-phospho-alpha-D-ribose 1-diphosphate (with hypoxanthine as cosubstrate, at pH 7.5 and 25°C); Mycobacterium tuberculosis [Patta 2015]
- 0.7 mM-1 s-1 for hypoxanthine (wild-type enzyme); Homo sapiens [Canyuk 2008]
- 0.9 mM-1 s-1 for diphosphate (unactivated enzyme, at pH 7.4 and 23°C); Plasmodium falciparum [Roy 2015a]
- 1 mM-1 s-1 for diphosphate (IMP-activated enzyme, at pH 7.4 and 23°C); Plasmodium falciparum [Roy 2015a]
- 1 mM-1 s-1 for IMP (mutant E196A); Homo sapiens [Canyuk 2008]
- 1.4 mM-1 s-1 for hypoxanthine (mutant E196R); Homo sapiens [Canyuk 2008]
- 1200 mM-1 s-1 for 5-phospho-alpha-D-ribose 1-diphosphate (with guanine as cosubstrate, wild type enzyme, at pH 7.5 and 25°C); Legionella pneumophila [Zhang 2016]
- 130 mM-1 s-1 for hypoxanthine (at pH 7.4 and 37°C); Homo sapiens [Naesens 2013]
- 140 mM-1 s-1 for guanine (at pH 7.4 and 37°C); Homo sapiens [Naesens 2013]
- 14348 mM-1 s-1 for guanine (recombinant wild-type enzyme, pH 7.4, 25°C); Trypanosoma brucei brucei [Teran 2016]
- 16 mM-1 s-1 for xanthine (IMP-activated enzyme, at pH 7.4 and 23°C); Plasmodium falciparum [Roy 2015a]
- 18 mM-1 s-1 for 5-phospho-alpha-D-ribose 1-diphosphate (pH 7.4, 25°C, recombinant enzyme, with guanine); Mycobacterium tuberculosis [Biazus 2009]
- 19 mM-1 s-1 for guanine (at pH 7.5 and 25°C); Mycobacterium tuberculosis [Patta 2015]
- 2.2 mM-1 s-1 for IMP (unactivated enzyme, at pH 7.4 and 23°C); Plasmodium falciparum [Roy 2015a]
- 2.6 mM-1 s-1 for xanthine (unactivated enzyme, at pH 7.4 and 23°C); Plasmodium falciparum [Roy 2015a]
- 2.67 mM-1 s-1 for 5-phospho-alpha-D-ribose 1-diphosphate (pH 7.4, 37°C, recombinant IMP-activated mutant W181S); Plasmodium falciparum [Roy 2016]
- 2.8 mM-1 s-1 for hypoxanthine (mutant E196D); Homo sapiens [Canyuk 2008]
- 27.27 mM-1 s-1 for 5-phospho-alpha-D-ribose 1-diphosphate (recombinant enzyme, pH 8.0, 70°C); Thermus thermophilus [Fateev 2018]
- 3.2 mM-1 s-1 for hypoxanthine (mutant E196A); Homo sapiens [Canyuk 2008]
- 3.8 mM-1 s-1 for hypoxanthine (mutant E196Q); Homo sapiens [Canyuk 2008]
- 30 mM-1 s-1 for 5-phospho-alpha-D-ribose 1-diphosphate (IMP-activated enzyme, at pH 7.4 and 23°C); Plasmodium falciparum [Roy 2015a]
- 3109 mM-1 s-1 for hypoxanthine (recombinant wild-type enzyme, pH 7.4, 25°C); Trypanosoma brucei brucei [Teran 2016]
- 34 mM-1 s-1 for 5-phospho-alpha-D-ribose 1-diphosphate (with guanine as cosubstrate, mutant enzyme R76S, at pH 7.5 and 25°C); Legionella pneumophila [Zhang 2016]
- 34 mM-1 s-1 for hypoxanthine (at pH 7.5 and 25°C); Mycobacterium tuberculosis [Patta 2015]
- 386 mM-1 s-1 for hypoxanthine (pH 7.4, 25°C, recombinant enzyme, with 5-phospho-alpha-D-ribose 1-diphosphate); Mycobacterium tuberculosis [Biazus 2009]
- 476 mM-1 s-1 for 5-phospho-alpha-D-ribose 1-diphosphate (pH 7.4, 25°C, recombinant enzyme, with hypoxanthine); Mycobacterium tuberculosis [Biazus 2009]
- 5.32 mM-1 s-1 for 5-phospho-alpha-D-ribose 1-diphosphate (pH 7.4, 37°C, recombinant IMP-activated mutant W181Y); Plasmodium falciparum [Roy 2016]
- 5.6 mM-1 s-1 for guanine (pH 7.4, 25°C, recombinant enzyme, with 5-phospho-alpha-D-ribose 1-diphosphate); Mycobacterium tuberculosis [Biazus 2009]
- 5100 mM-1 s-1 for guanine (with guanine as cosubstrate, wild type enzyme, at pH 7.5 and 25°C); Legionella pneumophila [Zhang 2016]
- 53 mM-1 s-1 for guanine (with guanine as cosubstrate, mutant enzyme R76S, at pH 7.5 and 25°C); Legionella pneumophila [Zhang 2016]
- 64 mM-1 s-1 for 5-phospho-alpha-D-ribose 1-diphosphate (pH 7.4, 37°C, recombinant IMP-activated wild-type enzyme); Plasmodium falciparum [Roy 2016]
- 692.3 mM-1 s-1 for hypoxanthine (recombinant enzyme, pH 8.0, 70°C); Thermus thermophilus [Fateev 2018]
- 71.4 mM-1 s-1 for guanine (recombinant enzyme, pH 8.0, 70°C); Thermus thermophilus [Fateev 2018]

Enzyme: EC 2.4.2.8: hypoxanthine phosphoribosyltransferase.

References:
[Yuan 1990] Yuan, L.; Craig, S.P.; McKerrow, J.H.; Wang, C.C. The hypoxanthine-guanine phosphoribosyltransferase of Schistosoma mansoni. Further characterization and gene expression in Escherichia coli (1990), J. Biol. Chem., 265, 13528-13532.
[Jardim 1997] Jardim, A.; Ullman, B. The conserved serine-tyrosine dipeptide in Leishmania donovani hypoxanthine-guanine phosphoribosyltransferase is essential for catalytic activity (1997), J. Biol. Chem., 272, 8967-8973.
[Xu 1997] Xu, Y.; Eads, J.; Sacchettini, J.C.; Grubmeyer, C. Kinetic mechanism of human hypoxanthine-guanine phosphoribosyltransferase: rapid phosphoribosyl transfer chemistry (1997), Biochemistry, 36, 3700-3712.
[Munagala 1998a] Munagala, N.R.; Chin, M.S.; Wang, C.C. Steady-state kinetics of the hypoxanthine-guanine-xanthine phosphoribosyltransferase from Tritrichomonas foetus: the role of threonine-47 (1998), Biochemistry, 37, 4045-4051.
[Munagala 1998b] Munagala, N.R.; Wang, C.C. Altering the purine specificity of hypoxanthine-guanine-xanthine phosphoribosyltransferase from Tritrichomonas foetus by structure-based point mutations in the enzyme protein (1998), Biochemistry, 37, 16612-16619.
[Shih 1998] Shih, S.; Hwang, H.Y.; Carter, D.; Stenberg, P.; Ullman, B. Localization and targeting of the Leishmania donovani hypoxanthine-guanine phosphoribosyltransferase to the glycosome (1998), J. Biol. Chem., 273, 1534-1541.
[Page 1999] Page, J.P.; Munagala, N.R.; Wang, C.C. Point mutations in the guanine phosphoribosyltransferase from Giardia lamblia modulate pyrophosphate binding and enzyme catalysis (1999), Eur. J. Biochem., 259, 565-571.
[Sujay Subbayya 2000] Sujay Subbayya, I.N.; Sukumaran, S.; Shivashankar, K.; Balaram, H. Unusual substrate specificity of a chimeric hypoxanthine-guanine phosphoribosyltransferase containing segments from the Plasmodium falciparum and human enzymes (2000), Biochem. Biophys. Res. Commun., 272, 596-602.
[Lee 2001] Lee, C.C.; Medrano, F.J.; Craig, S.P., 3rd; Eakin, A.E. Investigation of the functional role of active site loop II in a hypoxanthine phosphoribosyltransferase (2001), Biochim. Biophys. Acta, 1537, 63-70.
[Raman 2004] Raman, J.; Sumathy, K.; Anand, R.P.; Balaram, H. A non-active site mutation in human hypoxanthine guanine phosphoribosyltransferase expands substrate specificity (2004), Arch. Biochem. Biophys., 427, 116-122.
[Medrano 2003] Medrano, F.J.; Wenck, M.A.; Eakin, A.E.; Craig, S.P., 3rd Functional roles for amino acids in active site loop II of a hypoxanthine phosphoribosyltransferase (2003), Biochim. Biophys. Acta, 1650, 105-116.
[Butterworth 2004] Butterworth, A.C.; Medrano, F.J.; Eakin, A.E.; Craig, S.P., 3rd Saturation mutagenesis, complement selection, and steady-state kinetic studies illuminate the roles of invariant residues in active site loop I of the hypoxanthine phosphoribosyltransferase from Trypanosoma cruzi (2004), Biochim. Biophys. Acta, 1699, 87-94.
[Wenck 2004] Wenck, M.A.; Medrano, F.J.; Eakin, A.E.; Craig, S.P. Steady-state kinetics of the hypoxanthine phosphoribosyltransferase from Trypanosoma cruzi (2004), Biochim. Biophys. Acta, 1700, 11-18.
[Chen 2005] Chen, Q.; Liang, Y.; Su, X.; Gu, X.; Zheng, X.; Luo, M. Alternative IMP binding in feedback inhibition of hypoxanthine-guanine phosphoribosyltransferase from Thermoanaerobacter tengcongensis (2005), J. Mol. Biol., 348, 1199-1210.
[Chen 2003] Chen, Q.; You, D.; Hu, M.; Gu, X.; Luo, M.; Lu, S. Cloning, purification, and characterization of thermostable hypoxanthine-guanine phosphoribosyltransferase from Thermoanaerobacter tengcongensis (2003), Protein Expr. Purif., 32, 239-245.
[de Souza Dantas 2008] de Souza Dantas, D.; Ramos Dos Santos, C.; Guimaraes Pereira, G.A.; Medrano, F.J. Biochemical and structural characterization of the hypoxanthine-guanine-xanthine phosphoribosyltransferase from Pyrococcus horikoshii (2008), Biochim. Biophys. Acta, 1784, 953-960.
[Canyuk 2008] Canyuk, B.; E-Wan, A.; Keawwijit, W.; Nualnoi, T.; Sirisatean, L.; Tansakul, P.; Tanthana, C. The role for glutamic acid at position 196 in human hypoxanthine phosphoribosyltransferase (HPRT) as investigated using site-directed mutagenesis (2008), Nucleosides Nucleotides Nucleic Acids, 27, 894-899.
[Biazus 2009] Biazus, G.; Schneider, C.Z.; Palma, M.S.; Basso, L.A.; Santos, D.S. Hypoxanthine-guanine phosphoribosyltransferase from Mycobacterium tuberculosis H37Rv: cloning, expression, and biochemical characterization (2009), Protein Expr. Purif., 66, 185-190.
[Gayathri 2008] Gayathri, P.; Sujay Subbayya, I.; Ashok, C.; Senthamizh Selvi, T.; Balaram, H.; Murthy, M. Crystal structure of a chimera of human and Plasmodium falciparum hypoxanthine guanine phosphoribosyltransferases provides insights into oligomerization (2008), Proteins, 73, 1010-1020.
[Kanagawa 2010] Kanagawa, M.; Baba, S.; Ebihara, A.; Shinkai, A.; Hirotsu, K.; Mega, R.; Kim, K.; Kuramitsu, S.; Sampei, G.; Kawai, G. Structures of hypoxanthine-guanine phosphoribosyltransferase (TTHA0220) from Thermus thermophilus HB8 (2010), Acta Crystallogr. Sect. F, 66, 893-898.
[Zhang 2016] Zhang, N.; Gong, X.; Lu, M.; Chen, X.; Qin, X.; Ge, H. Crystal structures of Apo and GMP bound hypoxanthine-guanine phosphoribosyltransferase from Legionella pneumophila and the implications in gouty arthritis (2016), J. Struct. Biol., 194, 311-316.
[Roy 2015a] Roy, S.; Nagappa, L.K.; Prahladarao, V.S.; Balaram, H. Kinetic mechanism of Plasmodium falciparum hypoxanthine-guanine-xanthine phosphoribosyltransferase (2015), Mol. Biochem. Parasitol., 204, 111-120.
[Roy 2015b] Roy, S.; Karmakar, T.; Prahlada Rao, V.S.; Nagappa, L.K.; Balasubramanian, S.; Balaram, H. Slow ligand-induced conformational switch increases the catalytic rate in Plasmodium falciparum hypoxanthine guanine xanthine phosphoribosyltransferase (2015), Mol. Biosyst., 11, 1410-1424.
[Naesens 2013] Naesens, L.; Guddat, L.W.; Keough, D.T.; van Kuilenburg, A.B.; Meijer, J.; Vande Voorde, J.; Balzarini, J. Role of human hypoxanthine guanine phosphoribosyltransferase in activation of the antiviral agent T-705 (favipiravir) (2013), Mol. Pharmacol., 84, 615-629.
[Patta 2015] Patta, P.; Martinelli, L.; Rotta, M.; Abbadi, B.; Santos, D.; Basso, L. Mode of action of recombinant hypoxanthine-guanine phosphoribosyltransferase from Mycobacterium tuberculosis (2015), RSC Adv., 5, 74671-74683.
[Fateev 2018] Fateev, I.V.; Sinitsina, E.V.; Bikanasova, A.U.; Kostromina, M.A.; Tuzova, E.S.; Esipova, L.V.; Muravyova, T.I.; Kayushin, A.L.; Konstantinova, I.D.; Esipov, R.S. Thermophilic phosphoribosyltransferases Thermus thermophilus HB27 in nucleotide synthesis (2018), Beilstein J. Org. Chem., 14, 3098-3105 .
[Eng 2016] Eng, W.; Hockova, D.; Spacek, P.; Baszczynski, O.; Janeba, Z.; Naesens, L.; Keough, D.; Guddat, L. Crystal structures of acyclic nucleoside phosphonates in complex with Escherichia coli hypoxanthine phosphoribosyltransferase (2016), ChemistrySelect, 1, 6267-6276 .
[Roy 2016] Roy, S.; Karmakar, T.; Nagappa, L.K.; Prahlada Rao, V.S.; Balasubramanian, S.; Balaram, H. Role of W181 in modulating kinetic properties of Plasmodium falciparum hypoxanthine guanine xanthine phosphoribosyltransferase (2016), Proteins, 84, 1658-1669 .
[Teran 2016] Teran, D.; Hockova, D.; Cesnek, M.; Zikova, A.; Naesens, L.; Keough, D.T.; Guddat, L.W. Crystal structures and inhibition of Trypanosoma brucei hypoxanthine-guanine phosphoribosyltransferase (2016), Sci. Rep., 6, 35894 .
[Zhang 2023] Zhang, L.; Kiruba, G.S.M.; Lee, J.K. Gas-phase studies of hypoxanthine-guanine-(xanthine) phosphoribosyltransferase (HG(X)PRT) substrates (2023), J. Org. Chem., 88, 6816-6826.